TRIHELIX_TRANSCRIPTION_FACTOR_FAMILY
Arabidopsis thaliana, PlantGSEA

Trihelix Transcription Factor Family

Collection: other

Genes (29):
AT4G33970, AT2G15880, GT-1, AT1G11850, AT2G38250, AT5G28300, AT4G29030, GTL1, AT5G14540, EDA31, PERK14, AT1G49490, AT3G01560, AT1G76880, PERK13, PERK9, LRX1, AT5G47660, PTL, PERK10, PERK8, GT2, ASIL2, AT5G01380, PERK12,
AT3G25990, ASIL1, AT3G19020, AT4G18670
